MNXR165416: tRNA nucleotidyltransferase

Reaction: tRNA(n) (MNXM1560837) + a ribonucleoside 5'-diphosphate (MNXM735700) = tRNA(n+1) (MNXM1560838) + phosphate (MNXM9)
Not balanced or not checked.
Compounds:
- tRNA(n) (MNXM1560837; rheaP:17343)
- a ribonucleoside 5'-diphosphate (MNXM735700; chebi:57930), C5H8O10P2*, charge -3, SMILES [*][C@@H]1O[C@H](COP(=O)([O-])OP(=O)([O-])[O-])[C@@H](O)[C@H]1O
- tRNA(n+1) (MNXM1560838; rheaP:17344)
- phosphate (MNXM9; chebi:43474), HO4P, charge -2, SMILES [H]OP(=O)([O-])[O-]
EC numbers: 2.7.7.56 (tRNA nucleotidyltransferase)

The same reaction in each source database:
- Rhea 10628: tRNA(n+1) + phosphate = tRNA(n) + a ribonucleoside 5'-diphosphate
